B4GALT6, UDP-Gal:betaGlcNAc beta 1,4- galactosyltransferase, polypeptide 6 (Macaca mulatta)
============================================================

Lipid-related gene in the LIPID MAPS Proteome Database (LMP013879). Gene ID 706068. UniProt F6VTZ9.

Alternate names: beta-1,4-galactosyltransferase 6;
Map Location: chromosome:18
KEGG pathways: Lactosylceramide biosynthesis; Metabolic pathways; Sphingolipid metabolism
GO function: transferase activity, transferring glycosyl groups (IEA)
GO process: carbohydrate metabolic process (IEA)
Domains: Beta-1,4-galactosyltransferase; Galactosyltransferase, C-terminal; Galactosyltransferase, N-terminal; Nucleotide-diphospho-sugar transferases